# Claudin-12 (gene CLDN12, UniProt P56749, HMDBP07596, locus 7q21)

Organism: Homo sapiens
Location: Cell membrane; Multi-pass membrane protein; Cell junction; tight junction
General function: Involved in structural molecule activity
Specific function: Plays a major role in tight junction-specific obliteration of the intercellular space, through calcium- independent cell-adhesion activity

## Associated metabolites
Calcium

## Gene Ontology
Component: cell part; membrane part; plasma membrane part; cell junction; cell-cell junction; occluding junction; tight junction
Function: structural molecule activity

## References
PMID 15489334, PMID 19690332, PMID 11230166, PMID 12690205, PMID 12853948